WASL (WASP like actin nucleation promoting factor)
Bos taurus, PhosphoSitePlus regulatory sites

Protein type: Adaptor/scaffold; Motility/polarity/chemotaxis
UniProt: Q95107

Modified sites with a known effect (1):
- Y256 phosphorylation: RETSKVIyDFIEKTG | domain PBD | process: cytoskeletal reorganization | note: required for formation of Shigella-induced actin comet tails | PMID 16199863
